4-hydroxy-6-(pyridin-3-yl)-2H-pyran-2-one + (2E,6E)-farnesyl diphosphate = 4-hydroxy-3-[(2E,6E)-farnesyl]-6-(pyridin-3-yl)-2H-pyran-2-one + diphosphate
Rhea reaction RHEA:64340

Left side:
- 4-hydroxy-6-(pyridin-3-yl)-2H-pyran-2-one [2-oxo-6-(pyridin-3-yl)-2H-pyran-4-olate]: CHEBI:149707; formula C10H6NO3, charge -1; SMILES O=c1cc([O-])cc(-c2cccnc2)o1
- (2E,6E)-farnesyl diphosphate [2-trans,6-trans-farnesyl diphosphate(3−)]: CHEBI:175763; formula C15H25O7P2, charge -3; SMILES CC(C)=CCC/C(C)=C/CC/C(C)=C/COP(=O)([O-])OP(=O)([O-])[O-]
Right side:
- 4-hydroxy-3-[(2E,6E)-farnesyl]-6-(pyridin-3-yl)-2H-pyran-2-one [2-oxo-3-[(2E,6E)-farnesyl]-6-(pyridin-3-yl)-2H-pyran-4-olate]: CHEBI:149708; formula C25H30NO3, charge -1; SMILES CC(C)=CCC/C(C)=C/CC/C(C)=C/Cc1c([O-])cc(-c2cccnc2)oc1=O
- diphosphate [diphosphate(3−)]: CHEBI:33019; formula HO7P2, charge -3; SMILES O=P([O-])([O-])OP(=O)([O-])O
Reaction SMILES (left to right): O=C1C=C([O-])C=C(C2=CC=CN=C2)O1.CC(C)=CCC/C(C)=C/CC/C(C)=C/COP(=O)([O-])OP(=O)([O-])[O-]>>CC(C)=CCC/C(C)=C/CC/C(C)=C/CC1=C([O-])C=C(C2=CC=CN=C2)OC1=O.O=P([O-])([O-])OP(=O)([O-])O
Status: approved, chemically balanced.

Enzymes curated in Swiss-Prot (1 proteins, 1 organisms):
- Aspergillus fumigatus (strain ATCC MYA-4609 / CBS 101355 / FGSC A1100 / Af293) (Neosartorya fumigata): pyr6, Polyprenyl transferase pyr6 (Q4WLD0; physiological direction left-to-right; experimental; PMID:20861902)

Literature: PMID:20861902
